N-(Long-chain-acyl)ethanolamine (cpd12456) in ModelSEED biochemistry

formula C3H6NO2R, charge 0, mass 89.0; SMILES *C(=O)NCCO

Synonyms: N-(long-chain fatty acyl)ethanolamine; N-acylethanolamines; acylethanolamide; acylethanolamides; an N-acylethanolamine

KEGG C04080; ChEBI 15897, 52640

Formed in:
- H2O + N-acyl-1,2-diacyl-sn-glycero-3-phosphoethanolamine <=> H+ + N-(Long-chain-acyl)ethanolamine + a 1,2-diacyl-sn-glycero-3-phosphate (rxn50146)
- H2O + N-acyl-sn-glycero-3-phosphoethanolamine <=> H+ + Glycerol-3-phosphate + N-(Long-chain-acyl)ethanolamine (rxn53435)
- H2O + N,1-diacyl-sn-glycero-3-phosphoethanolamine <=> H+ + 1-Acyl-sn-glycerol 3-phosphate + N-(Long-chain-acyl)ethanolamine (rxn53436)
- H2O + N-acyl-1-O-(1Z-alkenyl)-sn-glycero-3-phosphoethanolamine <=> H+ + N-(Long-chain-acyl)ethanolamine + 1-(1-Alkenyl)-sn-glycero-3-phosphate (rxn53439)
- H2O + an N-acylethanolamine phosphate <=> Phosphate + N-(Long-chain-acyl)ethanolamine (rxn55207)
Consumed in:
- H2O + N-(Long-chain-acyl)ethanolamine <=> Aminoethanol + Long-chain carboxylate (rxn06084, EC 3.5.1.60)
- H2O + H+ + N-(Long-chain-acyl)ethanolamine <=> Carboxylic acid + Aminoethanol (rxn49146)
- N-(Long-chain-acyl)ethanolamine + a 1,2-diacyl-sn-glycero-3-phosphocholine <=> a monoacyl-sn-glycero-3-phosphocholine + 2-(acylamino)ethyl fatty acid (rxn51927)